Compound: Naphthyl-2-methyl-succinyl-CoA
KEGG compound C14116

Properties:
* Formula: C36H48N7O19P3S
* Exact mass: 1007.1939
* Mol weight: 1007.7881

Reactions:
* 2-Naphtylmethylsuccinic acid + Succinyl-CoA <=> Naphthyl-2-methyl-succinyl-CoA + Succinate (R06904, EC 2.8.3.-)
* Naphthyl-2-methyl-succinyl-CoA <=> Naphthyl-2-methylene-succinyl-CoA + 2 H+ (R06905, EC 1.3.99.-)

Pathways:
* Naphthalene degradation (map00626)
* Microbial metabolism in diverse environments (map01120)
* Degradation of aromatic compounds (map01220)

Cross-references:
* CAS: 830357-87-4
* PubChem: 854352
* ChEBI: 34884
* NIKKAJI: J2.787.884I
